Pathway: L-threonine biosynthesis
Organism: Schizosaccharomyces pombe (strain 972 / ATCC 24843) (Fission yeast)

Class: Amino-acid biosynthesis

Sub-pathway: L-threonine from L-aspartate
Step 1 of 5: Aspartokinase, gene hom3, UniProt O60163, EC 2.7.2.4
  L-aspartate + ATP => 4-phospho-L-aspartate + ADP [RHEA:23776]
  Evidence for the pathway: by similarity
Step 2 of 5: Aspartate-semialdehyde dehydrogenase, gene hom2, UniProt P78780, EC 1.2.1.11
  4-phospho-L-aspartate + NADPH + H(+) => L-aspartate 4-semialdehyde + phosphate + NADP(+) [RHEA:24284]
  Location: Cytoplasm, cytosol. Nucleus
  Evidence for the pathway: by similarity
Step 3 of 5: Homoserine dehydrogenase, gene hom6, UniProt O94671, EC 1.1.1.3
  L-aspartate 4-semialdehyde + NADPH + H(+) => L-homoserine + NADP(+) [RHEA:15761]
  L-aspartate 4-semialdehyde + NADH + H(+) => L-homoserine + NAD(+) [RHEA:15757]
  Cofactors: a metal cation
  Evidence for the pathway: by similarity
Step 4 of 5: Homoserine kinase, gene thr1, UniProt O43056, EC 2.7.1.39
  L-homoserine + ATP => O-phospho-L-homoserine + ADP + H(+) [RHEA:13985]
  Function: Commits homoserine to the threonine biosynthesis pathway by catalyzing its O-phosphorylation.
  Evidence for the pathway: by similarity
Step 5 of 5: Threonine synthase, gene thrc, UniProt Q42598, EC 4.2.3.1
  O-phospho-L-homoserine + H2O => L-threonine + phosphate [RHEA:10840]
  Cofactors: pyridoxal 5'-phosphate
  Function: Catalyzes the gamma-elimination of phosphate from L-phosphohomoserine and the beta-addition of water to produce L-threonine.
  Evidence for the pathway: by similarity
